CYN 154806
organism not stated, Comparative Toxicogenomics Database, MeSH C403089

CYN 154806 results in decreased susceptibility to protein alternative form:
- AGT (PMID 16771832)

Interactions in context:
- CYN 154806 inhibits the reaction [AGT protein alternative form results in increased abundance of Dopamine] (PMID 16771832)
- CYN 154806 inhibits the reaction [AGT protein alternative form results in increased abundance of Serotonin] (PMID 16771832)
- CYN 154806 binds to and results in decreased activity of SSTR2 protein (PMID 16771832)
